Biogenic amine synthesis
Organism: Canis familiaris. WikiPathways WP1118.
This pathway was inferred from Homo sapiens pathway WP550(r21838)] with a 50% conversion rate.
Classified as: biogenic amine biosynthetic pathway

Biogenic amines are one of two broad classes of classical neurotransmitters (the other being amino acids) and include: acetylcholine, serotonin, histamine, and the catecholamines epinephrine, norepinephrine, and dopamine. 

Source: http://www.whatislife.com/reader2/Metabolism/pathway/Neurotransmitter.html

Interactions (the order is not curated; it follows the arrows of the diagram):
1. Phenylalanine leads to Tyrosine (promoted by PAH)
2. Tyrosine leads to L-DOPA (promoted by TH)
3. L-DOPA leads to Dopamine (promoted by DDC)
4. Dopamine leads to Norepinephrine (promoted by DBH)
5. Norepinephrine leads to Epinephrine (promoted by PNMT)
6. Tryptophan leads to 5-hydroxy-tryptophan (promoted by TPH1)
7. 5-hydroxy-tryptophan leads to Serotonin (promoted by DDC)
8. Serotonin leads to Acetylserotonin (promoted by AANAT)
9. Acetylserotonin leads to Melatonin (promoted by ASMT)
10. Glutamate leads to GABA (promoted by (GAD2, GAD1))
11. Choline leads to Acetylcholine (promoted by CHAT)
12. Histidine leads to Histamine (promoted by (DDC, HDC))

Genes and proteins (15): GAD2, DDC, TPH1, HDC, DBH, TH, PNMT, ACHE, COMT, PAH, CHAT, AANAT, GAD1, MAOA, ASMT

Metabolites: Choline, Epinephrine (HMDB0000068), 5-hydroxy-tryptophan, Acetylserotonin, GABA (HMDB0000112), L-DOPA, Histidine, Dopamine, Acetylcholine, Tyrosine, Serotonin, Phenylalanine, Melatonin (HMDB0001389), Glutamate, Tryptophan, Norepinephrine, Histamine

Diagram labels: Synthesis pathways for biogenic amines follow solid arrows through enzymatic steps, while degradation steps follow dashed arrows.
References:
- Purves, Dale et al. (2001) The Biogenic Amines Neuroscience. URL https://www.ncbi.nlm.nih.gov/books/NBK11035/